FBXO2 (Homo sapiens): relations recorded in Comparative Toxicogenomics Database
This database curates links between chemicals and genes. Its gene-to-gene pairs are inferred by rule, often only because both genes are linked to the same chemical, so the cited papers may not show a direct effect.

FBXO2 has its expression controlled by NOG [PMID 27188386].
FBXO2 is affected by 17beta-estradiol [PMID 31614463]; 2,3,7,8-tetrachlorodibenzodioxine [PMID 20106945, 21570461, 21632981, 22298810, 22574217, 33387578]; N(alpha)-methyl-L-tryptophan [PMID 31054353]; Selenium [PMID 19244175]; aflatoxin B1 [PMID 27153756]; atrazine [PMID 22378314]; benzo[a]pyrene [PMID 20106945, 21632981, 22228805, 22316170, 27901495]; cadmium dichloride [PMID 26472689]; calcitriol [PMID 26485663]; cisplatin [PMID 27392435]; copper(II) sulfate [PMID 19549813]; cyclosporin A [PMID 20106945, 27989131]; cytarabine [PMID 21198554]; diazinon [PMID 22964155]; dicrotophos [PMID 28302478]; dorsomorphin [PMID 27188386]; entinostat [PMID 26272509, 27188386]; ethanol [PMID 29432896]; isobutanol [PMID 29432896]; ivermectin [PMID 32959892]; lead(0) [PMID 19921347]; niclosamide [PMID 36318118]; panobinostat [PMID 26272509, 27188386]; paracetamol [PMID 29067470]; perfluorooctanoic acid [PMID 26879310].
FBXO2 is affected by propanal [PMID 26079696]; quercetin [PMID 21632981]; rigosertib [PMID 22351695]; silicon dioxide [PMID 25895662]; sulforaphane [PMID 31838189]; sunitinib [PMID 31533062]; trichostatin A [PMID 24935251]; triclosan [PMID 29596926, 30510588]; valproic acid [PMID 19101580, 21427059, 23179753, 24383497, 24935251, 25979313 and 4 more].